MtmGIV, Glycosyltransferase (MITE MITE0000018; uniprot Q194Q0, genpept CAK50788.1)

Organism: Streptomyces argillaceus
Cluster: mithramycin (MIBiG BGC0000247)
Entry pending

Reaction 1: glycosylation
  CO[C@@H]1C(O)=C(C(C)=O)C(=O)[C@@]2(OC3CC(OC4CC(O)C(O)C(C)O4)C(O)C(C)O3)C(=O)c3c(cc4cc(O)cc(O)c4c3O)CC12 => CO[C@@H]1C(O)=C(C(C)=O)C(=O)[C@@]2(OC3CC(OC4CC(OC5CC(O)C(O)C(C)O5)C(O)C(C)O4)C(O)C(C)O3)C(=O)c3c(cc4cc(O)cc(O)c4c3O)CC12 [intermediate]
  reaction SMARTS: [#6:1]-[#8:2]\[#6@:3]1-[#6:48]2-[#6@@:12](-[#6:32](-[#6:34]3:[#6:45](-[#8:46]):[#6:44]4:[#6:37](:[#6:38]:[#6:39](:[#6:41]:[#6:42]:4-[#8:43])-[#8:40]):[#6:36]:[#6:35]:3-[#6:47]-2)=[#8:33])(\[#8:13]-[#6:14]2-[#8:31]-[#6:29](-[#6:30])-[#6:27](-[#8:28])-[#6:16](-[#8:17]-[#6:18]3-[#8:26]-[#6:24](-[#6:25])-[#6:22](-[#8:23])-[#6:20](-[#8:21])-[#6:19]-3)-[#6:15]-2)-[#6:10](=[#8:11])-[#6:6](-[#6:7](=[#8:9])-[#6:8])=[#6:4]-1-[#8:5]>>[#6:1]-[#8:2]\[#6@:3]1-[#6:48]2-[#6@@:12](-[#6:32](-[#6:34]3:[#6:45](-[#8:46]):[#6:44]4:[#6:37](:[#6:38]:[#6:39](:[#6:41]:[#6:42]:4-[#8:43])-[#8:40]):[#6:36]:[#6:35]:3-[#6:47]-2)=[#8:33])(\[#8:13]-[#6:14]2-[#8:31]-[#6:29](-[#6:30])-[#6:27](-[#8:28])-[#6:16](-[#8:17]-[#6:18]3-[#8:26]-[#6:24](-[#6:25])-[#6:22](-[#8:23])-[#6:20](-[#8]-[#6]4-[#8]-[#6](-[#6])-[#6](-[#8])-[#6](-[#8])-[#6]-4)-[#6:19]-3)-[#6:15]-2)-[#6:10](=[#8:11])-[#6:6](-[#6:7](=[#8:9])-[#6:8])=[#6:4]-1-[#8:5]
  evidence: In vitro assay; doi:10.1002/anie.201205414
Reaction 2: glycosylation
  CO[C@@H]1C(O)=C(C(C)=O)C(=O)[C@@]2(O)C(=O)c3c(cc4cc(O)cc(O)c4c3O)CC12 => CO[C@@H]1C(O)=C(C(C)=O)C(=O)[C@@]2(OC3CC(O)C(O)C(C)O3)C(=O)c3c(cc4cc(O)cc(O)c4c3O)CC12 [intermediate]
  reaction SMARTS: [#6:1]-[#8:2]/[#6@:3]1-[#6:30]2-[#6@@:12](-[#6:14](-[#6:16]3:[#6:27](-[#8:28]):[#6:26]4:[#6:19](:[#6:20]:[#6:21](:[#6:23]:[#6:24]:4-[#8:25])-[#8:22]):[#6:18]:[#6:17]:3-[#6:29]-2)=[#8:15])(/[#8:13])-[#6:10](=[#8:11])-[#6:6](-[#6:7](=[#8:9])-[#6:8])=[#6:4]-1-[#8:5]>>[#6:1]-[#8:2]/[#6@:3]1-[#6:30]2-[#6@@:12](-[#6:14](-[#6:16]3:[#6:27](-[#8:28]):[#6:26]4:[#6:19](:[#6:20]:[#6:21](:[#6:23]:[#6:24]:4-[#8:25])-[#8:22]):[#6:18]:[#6:17]:3-[#6:29]-2)=[#8:15])(/[#8:13]-[#6]2-[#8]-[#6](-[#6])-[#6](-[#8])-[#6](-[#8])-[#6]-2)-[#6:10](=[#8:11])-[#6:6](-[#6:7](=[#8:9])-[#6:8])=[#6:4]-1-[#8:5]
  evidence: Knock-out studies; doi:10.1007/pl00008667

References: doi:10.1007/pl00008667